Monogalactosyldiacylglycerol (1-(9Z,12Z)-octadecadienoyl,2-(7Z)-hexadecenoyl, 18:2(9Z,12Z)/16:1(7Z)) (cpd30377) in ModelSEED biochemistry

Formed in:
- H2O + Digalactosyldiacylglycerol (1-(9Z,12Z)-octadecadienoyl,2-(7Z)-hexadecenoyl, 18:2(9Z,12Z)/16:1(7Z)) <=> Galactose + Monogalactosyldiacylglycerol (1-(9Z,12Z)-octadecadienoyl,2-(7Z)-hexadecenoyl, 18:2(9Z,12Z)/16:1(7Z)) (rxn34904)
- 4 NADPH + O2 + Oxidizedferredoxin + Monogalactosyldiacylglycerol (1-(9Z,12Z)-octadecadienoyl,2-hexadecanoyl, 18:2(9Z,12Z)/16:0) <=> 2 H2O + 4 NADP + Reducedferredoxin + Monogalactosyldiacylglycerol (1-(9Z,12Z)-octadecadienoyl,2-(7Z)-hexadecenoyl, 18:2(9Z,12Z)/16:1(7Z)) (rxn34974)
- 4 NADPH + O2 + Oxidizedferredoxin + Monogalactosyldiacylglycerol (1-(9Z)-octadecenoyl,2-(7Z)-hexadecenoyl, 18:1(9Z)/16:1(7Z)) <=> 2 H2O + 4 NADP + Reducedferredoxin + Monogalactosyldiacylglycerol (1-(9Z,12Z)-octadecadienoyl,2-(7Z)-hexadecenoyl, 18:2(9Z,12Z)/16:1(7Z)) (rxn34989)
Consumed in:
- 4 NADPH + O2 + Oxidizedferredoxin + Monogalactosyldiacylglycerol (1-(9Z,12Z)-octadecadienoyl,2-(7Z)-hexadecenoyl, 18:2(9Z,12Z)/16:1(7Z)) <=> 2 H2O + 4 NADP + Reducedferredoxin + Monogalactosyldiacylglycerol (1-(9Z,12Z)-octadecadienoyl,2-(7Z,10Z)-hexadecadienoyl, 18:2(9Z,12Z)/16:2(7Z,10Z)) (rxn34992)